Regulated operon: yerBC
Species: Bacillus subtilis 168
Database: DBTBS 4.1

Genes
Genes Synonyms Direction Genome position Function COG ID
yerB
+ 715433..716428

 
yerC
+ 716431..716745 COG4496S

Operon evidence: Genome analysis
Reference:

Promoters

Binding factor Regulation Location Absolute position Binding seq.(cis-element) Experimental evidence
Spo0A Positive ND ND ND Molle V, et al. (2003): GS CH

Terminator

Terminator sequence Absolute position Position from stop codon Free energy [kcal/mol] Downstream of
AGTCTTCTTCCAAATAAAAAACCGCCCTGCCGTCTGGCAAGGGCGGTTTCTTTATGAAACA
                     >>>>>>>>>>    <<<<<<<<<<<
716750..716774
5..29
-21.3
yerC
